Purine Nucleotide De Novo Biosynthesis

ModelSEED biochemistry holds 34 reactions in this class.

Broader classes: Purine Nucleotide Biosynthesis; Nucleoside and Nucleotide Biosynthesis

Narrower classes: 5-Aminoimidazole Ribonucleotide Biosynthesis; Adenosine Deoxyribonucleotide De Novo Biosynthesis; Guanosine Deoxyribonucleotide De Novo Biosynthesis; Inosine-5'-phosphate Biosynthesis; Purine Deoxyribonucleotide De Novo Biosynthesis; Purine Riboucleotide De Novo Biosynthesis

Pathways whose reactions all fall in this class (18):
- 5-aminoimidazole ribonucleotide biosynthesis I (6 reactions)
- 5-aminoimidazole ribonucleotide biosynthesis II (5 reactions)
- adenosine deoxyribonucleotides de novo biosynthesis (3 reactions)
- adenosine deoxyribonucleotides de novo biosynthesis II (6 reactions)
- adenosine ribonucleotides de novo biosynthesis (3 reactions)
- guanosine deoxyribonucleotides de novo biosynthesis I (2 reactions)
- guanosine deoxyribonucleotides de novo biosynthesis II (5 reactions)
- guanosine ribonucleotides de novo biosynthesis (4 reactions)
- inosine-5'-phosphate biosynthesis I (7 reactions)
- inosine-5'-phosphate biosynthesis II (6 reactions)
- inosine-5'-phosphate biosynthesis III (6 reactions)
- superpathway of 5-aminoimidazole ribonucleotide biosynthesis (7 reactions)
- superpathway of adenosine nucleotides de novo biosynthesis I (6 reactions)
- superpathway of adenosine nucleotides de novo biosynthesis II (9 reactions)
- superpathway of guanosine nucleotides de novo biosynthesis I (6 reactions)
- superpathway of guanosine nucleotides de novo biosynthesis II (9 reactions)
- superpathway of purine nucleotides de novo biosynthesis I (24 reactions)
- superpathway of purine nucleotides de novo biosynthesis II (30 reactions)